Automatic matches of the figure's words to Homo sapiens gene names (unchecked): NLRP3, CCL2, APC, CD4

Caption: Conditional implant-to-immune pathway after metal ion exposure. Wear and corrosion create ions and particles that can enter joint space and trigger innate and adaptive responses. Progression varies with exposure, time, and host susceptibility and provides context for subthreshold kinetics observed but also for occasional outlier elevation
Paper: Kinetics and Fluid-Specific Behavior of Metal Ions After Hip Replacement. Charles Thompson, et al. Bioengineering (Basel). 2026 Jan;13(1). PMC12838072, F21
Pathway figure: Conditional implant-to-immune pathway after metal ion exposure
